aldose 1-epimerase (EC 5.1.3.3): catalytic mechanism

Aldose 1-epimerase, also known as galactose mutarotase, catalyses the interconversion of beta-D-galactose and alpha-D-galactose, as well as other sugars such as glucose. It is required for normal galactose metabolism, and catalyses the first step of the Leloir pathway. The net result of the pathway is the conversion of beta-D-galactose into alpha-D-glucose-1-phosphate. The enzyme shows an approximately four-fold preference for galactose over gulcose. Mutations of enzymes involved in this pathway are often associated with galactosemia. This hereditary disease presents early onset of cataracts, typically within the first two years of life and in severe cases it can result in liver, kidney and brain damage.
Reference protein: Galactose mutarotase, GALM (Q96C23) of Homo sapiens (Human)
Reaction: beta-D-glucose (CHEBI:15903) => alpha-D-glucose (CHEBI:17925)

Mechanism proposal 1 (rating 3 of 3): Simultaneous protonation of the oxygen ring by His176 and deprotonation of the hydroxyl attached to carbon-1 by Glu307 results in ring opening. Reversal of these protonation events results in ring closure and reversal of configuration about carbon-1.
Step 1. The carboxylate group of Glu307 abstracts the C1 hydroxyl proton and initiates ring opening with concomitant deprotonation of His176.
Step 2. Bond rotation between C1 and C2 is followed by abstraction of the C5 oxygen, and donation of a proton back to the C1 oxygen, forming the product.
Chemical components: intramolecular nucleophilic addition, overall product formed, native state of enzyme regenerated, intermediate formation, proton transfer
References: Molecular Structure of Human Galactose Mutarotase (PMID:15026423); Galactose Mutarotase: Purification, Characterization, and Investigations of Two Important Histidine Residues† (PMID:9778377); The catalytic mechanism of galactose mutarotase (PMID:12717027); Identification and characterisation of human aldose 1-epimerase (PMID:12753898)

Catalytic residues:
- Glu307 (Glu307 in PDB 1snz chain A, CATH 2.70.98.10): activator, hydrogen bond acceptor, hydrogen bond donor, proton acceptor, proton donor
- His107 (His107 in PDB 1snz chain A, CATH 2.70.98.10): electrostatic stabiliser, hydrogen bond acceptor
- His176 (His176 in PDB 1snz chain A, CATH 2.70.98.10): activator, hydrogen bond acceptor, hydrogen bond donor, proton acceptor, proton donor
